MNXR200695: reaction in the MetaNetX namespace

Reaction: an oligosaccharide (MNXM727756) [side 1] = an oligosaccharide (MNXM727756) [side 2]
Mass and charge balanced. Transport between compartments.

The same reaction in each source database:
- MetaCyc TRANS-RXN-1561: an oligosaccharide [inside] => an oligosaccharide [outside]
